Alanine and Aspartate Metabolism in Synechocystis sp. PCC 6803
Subsystem of iSynCJ816, a genome-scale metabolic model of Synechocystis sp. PCC 6803. It holds 4 reactions and 6 genes.
The model file names no subsystems; reactions are grouped by the subsystem or pathway that their identifiers have in BiGG, VMH, KEGG or MetaCyc, so a group may be only a fragment of its pathway.

reaction | equation | compartment | EC | gene rule | PMID
Asparagine synthase (glutamine-hydrolysing) | L-Aspartate + ATP C10H12N5O13P3 + L-Glutamine + H2O → AMP C10H12N5O7P + L-Asparagine + L-Glutamate + H+ + Diphosphate | cytosol | 6.3.5.4 | - | -
Aspartate transaminase | 2-Oxoglutarate + L-Aspartate ⇌ L-Glutamate + Oxaloacetate | cytosol | 2.6.1.1 | SGL_RS13785 or SGL_RS16530 | -
Alanine racemase | L-Alanine ⇌ D-Alanine | cytosol | 5.1.1.1 | SGL_RS15085 | -
Aspartyl-tRNA(Asn) amidotransferase | L-Aspartyl-tRNA(Asn) + ATP C10H12N5O13P3 + L-Glutamine + H2O → ADP C10H12N5O10P2 + L-Asparaginyl-tRNA(Asn) + L-Glutamate + H+ + Phosphate | cytosol | 6.3.5.6 | gatB [SGL_RS10865] and gatC [SGL_RS16515] and gatA [SGL_RS07160] | -